Relations of Homo sapiens TMED7 in Comparative Toxicogenomics Database, through Pathway Commons

TMED7 is affected by N(alpha)-methyl-L-tryptophan [PMID 31054353]; aflatoxin B1 [PMID 27153756]; aflatoxin M1 [PMID 30928695]; aristolochic acid A [PMID 33212167]; bisphenol A [PMID 37567409]; cisplatin [PMID 27392435]; cyclosporin A [PMID 20106945, 21632981, 27989131]; piroxicam [PMID 21858171]; sodium arsenite [PMID 34032870]; tunicamycin [PMID 22378314, 29453283]; valproic acid [PMID 28001369, 29154799].